Pathway: Carbohydrate biosynthesis
Organism: Schizosaccharomyces pombe (strain 972 / ATCC 24843) (Fission yeast)

Class: Carbohydrate biosynthesis

Member: Trehalose-phosphatase, gene tpp1, UniProt P78875, EC 3.1.3.12
  alpha,alpha-trehalose 6-phosphate + H2O = alpha,alpha-trehalose + phosphate [RHEA:23420] PMID:11004189
  Cofactors: Mg(2+)
  Function: Phosphatase catalytic subunit of the trehalose synthase complex that catalyzes the production of trehalose from glucose-6-phosphate and UDP-alpha-D-glucose in a two step process (PubMed:11004189). The disaccharide trehalose serves as a storage carbohydrate that is mobilized during nutrient stress and spore germination (Probable). Together with ntp1, regulates the level of trehalose as a protectant for cell integrity during thermal, osmotic, and oxidative stress (Probable).
  Evidence for the pathway: curator inference
Member: Alpha,alpha-trehalose-phosphate synthase [UDP-forming], gene tps1, UniProt P40387, EC 2.4.1.15
  D-glucose 6-phosphate + UDP-alpha-D-glucose = alpha,alpha-trehalose 6-phosphate + UDP + H(+) [RHEA:18889]
  Location: Cytoplasm. Nucleus
  Evidence for the pathway: curator inference
Member: Trehalose-phosphatase, gene tps2, UniProt O14145, EC 3.1.3.12
  alpha,alpha-trehalose 6-phosphate + H2O = alpha,alpha-trehalose + phosphate [RHEA:23420]
  Cofactors: Mg(2+)
  Location: Cytoplasm. Nucleus
  Function: Phosphatase catalytic subunit of the trehalose synthase complex that catalyzes the production of trehalose from glucose-6-phosphate and UDP-glucose in a two step process.
  Evidence for the pathway: curator inference
